Glycerophospholipid metabolism in Salmonella typhi

Class: Membrane lipid metabolism

Member: Glycerol-3-phosphate dehydrogenase [NAD(P)+], gene gpsA (STY4095), UniProt P0A1P3, EC 1.1.1.94
  dihydroxyacetone phosphate + NADH + H(+) => sn-glycerol 3-phosphate + NAD(+) [RHEA:11092]
  dihydroxyacetone phosphate + NADPH + H(+) => sn-glycerol 3-phosphate + NADP(+) [RHEA:11096]
  Location: Cytoplasm
  Evidence for the pathway: by sequence model
